PDR16, Pdr16p (Saccharomyces cerevisiae S288c)

Lipid-related gene in the LIPID MAPS Proteome Database (LMP007416). Gene ID 855490. UniProt P53860.

Synonyms: SFH3
Function: Has phosphatidylinositol transfer activity. Involved in the regulation of the phospholipid composition of plasma- and endomembranes. Altering plasma membrane composition may provide a possible mechanism for multidrug resistance. Involved in the regulation of sterol biosynthesis. Contributes to efficient phospholipase D1 activation in the regulation of phospholipid turnover. {ECO:0000269 PubMed:10848624, ECO:0000269 PubMed:9890948}.
Similarity: Contains 1 CRAL-TRIO domain. {ECO:0000255 PROSITE- ProRule:PRU00056}.
Subcellular Location: Lipid droplet. Microsome membrane; Peripheral membrane protein. Endoplasmic reticulum membrane {ECO:0000305}; Peripheral membrane protein .
Subcellular Location: Lipid droplet. Microsome membrane; Peripheral membrane protein. Endoplasmic reticulum membrane {ECO:0000305}; Peripheral membrane protein {ECO:0000305}.
GO function: identical protein binding (IPI); phosphatidylinositol transporter activity (IDA)
GO process: negative regulation of sexual sporulation resulting in formation of a cellular spore (IMP); phospholipid biosynthetic process (IGI); phospholipid transport (IDA); response to drug (IGI); sterol biosynthetic process (IGI)
GO component: cell periphery (IDA); endoplasmic reticulum (IEA); lipid particle (IDA); membrane (IEA)
Domains: CRAL-TRIO domain; CRAL/TRIO, N-terminal domain